Kbtbd11: innate immunity interactions
Curated in InnateDB. Organism: Mus musculus.

- Stat4 interacts with Kbtbd11 (transcriptional regulation; Kbtbd11 dna). chromatin immunoprecipitation array, CD4-positive helper T cell, PMID 19710469